Ontogeny of Langerhans cells (LCs) during steady state
Uncovering the Mysteries of Langerhans Cells, Inflammatory Dendritic Epidermal Cells, and Monocyte-Derived Langerhans Cell-Like Cells in the Epidermis. Masayuki Otsuka, et al. Front Immunol. 2018;9:1768. PMC6077183, F1

Ontogeny of Langerhans cells (LCs) during steady state. The first wave of LCs that reside in the skin are from the yolk sac (YS) progenitors (green). They populate the skin but are unable to mature fully. At embryonic stage, LCs are immature due to the lack of signals from keratinocytes such as interleukin-34 (IL-34) and transforming growth factor-β (TGF-β). LCs have shown to have the capability to produce TGF-β. TGF-β derived from LCs acts directly on LCs through the autocrine/paracrine signaling pathway. At around E11.5, fetal liver progenitors (purple) start to populate the skin and, similar to the YS progenitors, they are still immature and sparsely distributed. Differentiation into LC has been observed from E18.5 onward, at the same time when keratinocytes start to fully differentiate. Upon birth, LCs have been observed to proliferate to form LC network. During steady state, LCs maintain their network by the low level of proliferation without much contribution from monocytes derived from the bone marrow. Figure adapted from Ginhoux et al. ().
